A biochemical reaction

Equation
2,5-Dioxopiperazine + H2O <=> Glycylglycine

Compounds
H2O (C00001, H2O)
Glycylglycine (C02037, C4H8N2O3)
2,5-Dioxopiperazine (C02777, C4H6N2O2)

Substrate-product pairs
Glycylglycine / 2,5-Dioxopiperazine (RC00931)

Name of this reaction: 2,5-dioxopiperazine amidohydrolase
KEGG reaction R03810

Enzymes
2,5-dioxopiperazine hydrolase (EC 3.5.2.13)

Cross-references
RHEA: 21811
